fll (ZFIN:ZDB-GENE-070117-2063)
Organism: Danio rerio
Type: Gene Ontology causal activity model

Annotated activities:
- ZDB-GENE-070117-2063 acts causally upstream of or within otic vesicle development [mutant phenotype: PMID 9007247]
- ZDB-GENE-070117-2063 acts causally upstream of or within brain development [mutant phenotype: PMID 9007238]